Organism: Anabaena sp. (strain L31)

Sub-pathway: D-glyceraldehyde 3-phosphate and glycerone phosphate from D-glucose
Step 4 of 4: Fructose-bisphosphate aldolase, UniProt P83155, EC 4.1.2.13
  beta-D-fructose 1,6-bisphosphate = D-glyceraldehyde 3-phosphate + dihydroxyacetone phosphate [RHEA:14729]
  Cofactors: Zn(2+)

Pathway: glycolysis (carbohydrate degradation) in Anabaena sp. (strain L31).
